MNXR200811: fatty acid alpha-dioxygenase

Reaction: (2R)-2-hydroperoxyoctadecanoate = octadecanoate + O2
Mass and charge balanced.
EC numbers: 1.13.11.92 (fatty acid alpha-dioxygenase)

The same reaction in each source database:
- Rhea 63864: octadecanoate + O2 = (2R)-2-hydroperoxyoctadecanoate
